EC 3.4.22.57: caspase-4

Reaction catalysed:
- Strict requirement for Asp at the P1 position. It has a preferred cleavage sequence of Tyr-Val-Ala-Asp-|- but also cleaves at Asp-Glu-Val-Asp-|-
Other names: CASP-4; ICErelII; ICErel-II; Ich-2
Comments:
- Part of the family of inflammatory-caspases, which also includes caspase-1 (EC 3.4.22.36) and caspase-5 (EC 3.4.22.58) in humans and caspase-11 (EC 3.4.22.64), caspase-12, caspase-13 and caspase-14 in mice.
- Contains a caspase-recruitment domain (CARD) in its N-terminal prodomain, which plays a role in procaspase activation.
- Able to cleave itself and the p30 caspase-1 precursor, but, unlike caspase-1, it is very inefficient at generating mature interleukin-1beta (IL-1beta) from pro-IL-1beta.
- Both this enzyme and caspase-5 can cleave pro-caspase-3 to release the small subunit (p12) but not the large subunit (p17).
- The caspase-1 inhibitor Ac-Tyr-Val-Ala-Asp-CHO can also inhibit this enzyme, but more slowly.
- Belongs to peptidase family C14.
Class: Hydrolases (EC 3.-.-.-) > Acting on peptide bonds (peptidases) (EC 3.4.-.-) > Cysteine endopeptidases (EC 3.4.22.-)

Swiss-Prot proteins (2 in 2 organisms):
- Bos taurus (Bovine): CASP4 (Q5E9C1)
- Homo sapiens (Human): CASP4 (P49662)
